# pectin degradation locus of Alteromonas macleodii (PUL0404)

Experimentally studied polysaccharide utilization locus (dbCAN-PUL).
Substrate: pectin
Direction: degradation
Organism: Alteromonas macleodii
Genome: CABDWQ010000001.1, 2755697-2777573
Loci: ALT831_02415-ALT831_02432
Evidence: RNA-Seq
PMID: 30116038
CAZyme families: CE12,CE8,GH105,GH28
Paper: Biphasic cellular adaptations and ecological implications of Alteromonas macleodii degrading a mixture of algal polysaccharides. 30116038, ISME J. 2019 Jan;13(1):92-103. doi: 10.1038/s41396-018-0252-4. Epub 2018 Aug 16.

Algal polysaccharides are an important bacterial nutrient source and central component of marine food webs. However, cellular and ecological aspects concerning the bacterial degradation of polysaccharide mixtures, as presumably abundant in natural habitats, are poorly understood. Here, we contextualize marine polysaccharide mixtures and their bacterial utilization in several ways using the model bacterium Alteromonas macleodii 83-1, which can degrade multiple algal polysaccharides and contributes to polysaccharide degradation in the oceans. Transcriptomic, proteomic and exometabolomic profiling revealed cellular adaptations of A. macleodii 83-1 when degrading a mix of laminarin, alginate and pectin. Strain 83-1 exhibited substrate prioritization driven by catabolite repression, with initial laminarin utilization followed by simultaneous alginate/pectin utilization. This biphasic phenotype coincided with pronounced shifts in gene expression, protein abundance and metabolite secretion, mainly involving CAZymes/polysaccharide utilization loci but also other functional traits. Distinct temporal changes in exometabolome composition, including the alginate/pectin-specific secretion of pyrroloquinoline quinone, suggest that substrate-dependent adaptations influence chemical interactions within the community. The ecological relevance of cellular adaptations was underlined by molecular evidence that common marine macroalgae, in particular Saccharina and Fucus, release mixtures of alginate and pectin-like rhamnogalacturonan. Moreover, CAZyme microdiversity and the genomic predisposition towards polysaccharide mixtures among Alteromonas spp. suggest polysaccharide-related traits as an ecophysiological factor, potentially relating to distinct 'carbohydrate utilization types' with different ecological strategies. Considering the substantial primary productivity of algae on global scales, these insights contribute to the understanding of bacteria-algae interactions and the remineralization of chemically diverse polysaccharide pools, a key step in marine carbon cycling.

Genes in order:

ALT831_02415, 1-1230 (-): protein of unknown function (DUF4861)
ALT831_02416, 1409-2167 (+): 2-deoxy-D-gluconate 3-dehydrogenase
ALT831_02417, 2190-3053 (+): 4-deoxy-L-threo-5-hexosulose-uronate ketol-isomerase
ALT831_02418, 3084-4067 (+): transporter, TC 2.A.56.1.5
ALT831_02419, 4070-4555 (+): transporter, TC 2.A.56.1.5
ALT831_02420, 4555-5850 (+): transporter, TC 2.A.56.1.5
ALT831_02421, 5997-7013 (+): transcription factor, LacI,DBD-SUPERFAMILY + 0036955
ALT831_02422, 7223-8713 (+): D-altronate dehydratase
ALT831_02423, 8725-10140 (+): glucuronate isomerase
ALT831_02424, 10143-11684 (+): fructuronate reductase
ALT831_02425, 11684-12322 (+): 2-keto-3-deoxy-phosphogluconate aldolase
ALT831_02426, 12319-13290 (+): signal transduction protein, PfkB
ALT831_02427, 13436-14371 (-): CAZyme, CE12
ALT831_02428, 14437-14715 (+): hypothetical protein
ALT831_02429, 14575-17274 (-): transporter, TC 1.B.14.12.2
ALT831_02430, 17956-19161 (+): CAZyme, GH105
ALT831_02431, 19192-20661 (+): CAZyme, GH28
ALT831_02432, 20675-21877 (+): CAZyme, CE8